Possible Homo sapiens genes, matched automatically to the figure's text: HMGCL, ALDOB, DPP4, LDHA, HK2

Caption: Metabolic pathways for β-hydroxybutyrate (BHB)-mediated suppression of hepatocellular carcinoma. The ketone body BHB, endogenously synthesized by hepatic HMGCL during energy stress, inhibits HCC progression through multiple integrated mechanisms: direct inhibition of the glycolytic enzyme aldolase B (ALDOB); systemic reduction in insulin secretion to shift cellular metabolism from glycolysis (decreased ECAR) to oxidative phosphorylation (increased OCR); and enhancement of DPP4 expression to promote ferroptosis susceptibility. Abbreviations: Aldolase B, ALDOB; β-Hydroxybutyrate, BHB; Dipeptidyl Peptidase-4, DPP4; Extracellular Acidification Rate, ECAR; Fructose-1,6-Bisphosphate, F-1,6-BP; 3-Hydroxymethyl-3-Methylglutaryl-CoA Lyase, HMGCL; Oxygen Consumption Rate, OCR [66,67,68,69]
Paper: Important Role of Bacterial Metabolites in Development and Adjuvant Therapy for Hepatocellular Carcinoma. Guixian Ye, et al. Curr Oncol. 2025 Dec;32(12). PMC12731634, F2
Pathway figure: Metabolic pathways for Beta-hydroxybutyrate (BHB)-mediated suppression of hepatocellular carcinoma
